Locke2008_Circadian_Clock (BioModels BIOMD0000000185)

Organism: Mammalia
Publication: PMID 18312618
Annotated as: GO:0048512, GO:0032922

The model reproduces Fig 2A of the paper. Model successfully reproduced using Jarnac and MathSBML.

Compartments: Cell (size 1) GO:0005623

Species
- clock gene mRNA: symbol X1; initial 4.25; CHEBI:33699; UniProt O15516 CLOCK
- clock protein: symbol Y1; initial 3.25; UniProt O15516 CLOCK
- Transcriptional repressor: symbol Z1; initial 2.25
- Neuropeptide: symbol V1; initial 2.5; UniProt Q9VET0 NPF; GO:0005184
- clock gene mRNA: symbol X2; initial 0; UniProt O15516 CLOCK; CHEBI:33699
- clock protein: symbol Y2; initial 0; UniProt O15516 CLOCK
- Transcriptional repressor: symbol Z2; initial 0
- Neuropeptide: symbol V2; initial 0; UniProt Q9VET0 NPF; GO:0005184

Reactions
1. Transcription: (nothing) => clock gene mRNA (X1)
   modifier: Transcriptional repressor (Z1) (lowers the rate)
   rate = compartment * v_1 * K1^n / (K1^n + Z1^n)
   GO:0009299, GO:0006355
2. mRNA degradation: clock gene mRNA (X1) => (nothing)
   rate = compartment * v_2 * X1 / (K2 + X1)
   GO:0006402
3. Neuropeptide dependent transcription activation: (nothing) => clock gene mRNA (X1)
   rate = compartment * vc * K * F / (Kc + K * F)
   GO:0045893
4. Light dependent transcription activation: (nothing) => clock gene mRNA (X1)
   rate = compartment * L
   GO:0045893
5. Translation: (nothing) => clock protein (Y1)
   modifier: clock gene mRNA (X1) (raises the rate)
   rate = compartment * k3 * X1
   GO:0006412
6. Protein degradation: clock protein (Y1) => (nothing)
   rate = compartment * v_4 * Y1 / (K4 + Y1)
   GO:0044257
7. Transcriptional repressor synthesis: (nothing) => Transcriptional repressor (Z1)
   modifier: clock protein (Y1) (raises the rate)
   rate = compartment * k5 * Y1
8. Transcriptional repressor degradation: Transcriptional repressor (Z1) => (nothing)
   rate = compartment * v_6 * Z1 / (K6 + Z1)
   GO:0044257
9. Neuropeptide synthesis: (nothing) => Neuropeptide (V1)
   modifier: clock gene mRNA (X1) (raises the rate)
   rate = compartment * k7 * X1
   GO:0006412
10. Neuropeptide degradation: Neuropeptide (V1) => (nothing)
   rate = compartment * v_8 * V1 / (K8 + V1)
   GO:0044257
11. Transcription: (nothing) => clock gene mRNA (X2)
   modifier: Transcriptional repressor (Z2) (lowers the rate)
   rate = compartment * v_1 * K1^n / (K1^n + Z2^n)
   GO:0009299, GO:0006355
12. mRNA degradation: clock gene mRNA (X2) => (nothing)
   rate = compartment * v_2 * X2 / (K2 + X2)
   GO:0006402
13. Neuropeptide dependent transcription activation: (nothing) => clock gene mRNA (X2)
   rate = compartment * vc * K * F / (Kc + K * F)
   GO:0045893
14. Light dependent transcription activation: (nothing) => clock gene mRNA (X2)
   rate = compartment * L
   GO:0045893
15. Translation: (nothing) => clock protein (Y2)
   modifier: clock gene mRNA (X2) (raises the rate)
   rate = compartment * k3 * X2
   GO:0006412
16. Protein degradation: clock protein (Y2) => (nothing)
   rate = compartment * v_4 * Y2 / (K4 + Y2)
   GO:0044257
17. Transcriptional repressor synthesis: (nothing) => Transcriptional repressor (Z2)
   modifier: clock protein (Y2) (raises the rate)
   rate = compartment * k5 * Y2
18. Transcriptional repressor degradation: Transcriptional repressor (Z2) => (nothing)
   rate = compartment * v_6 * Z2 / (K6 + Z2)
   GO:0044257
19. Neuropeptide synthesis: (nothing) => Neuropeptide (V2)
   modifier: clock gene mRNA (X2) (raises the rate)
   rate = compartment * k7 * X2
   GO:0006412
20. Neuropeptide degradation: Neuropeptide (V2) => (nothing)
   rate = compartment * v_8 * V2 / (K8 + V2)
   GO:0044257

Rules and equations
- F = 1 / 2 * (V1 + V2)

Parameters
v_1 = 6.8355 nM hr 1; K1 = 2.7266 nM; n = 5.6645; v_2 = 8.4297 nM hr 1; K2 = 0.291 nM; vc = 6.7924 nM hr 1; K = 1; Kc = 4.8283 nM; L = 0 nM hr 1; k3 = 0.1177 hr 1; v_4 = 1.0841 nM hr 1; K4 = 8.1343 nM
k5 = 0.3352 hr 1; v_6 = 4.6645 nM hr 1; K6 = 9.9849 nM; k7 = 0.2282 hr 1; v_8 = 3.5216 nM hr 1; K8 = 7.4519 nM